An enzyme

Reaction:
NAD+ + (ADP-D-ribosyl)n-acceptor = nicotinamide + (ADP-D-ribosyl)n+1-acceptor + H+

Reactions in KEGG:
NAD+ + ADP-D-ribosyl-acceptor <=> Nicotinamide + ADP-D-ribosyl-acceptor + H+ (R04176)

Substrates:
NAD+; (ADP-D-ribosyl)n-acceptor

Products:
nicotinamide; (ADP-D-ribosyl)n+1-acceptor; H+

This enzyme is NAD+ ADP-ribosyltransferase.
EC 2.4.2.30
Class: Transferases > Glycosyltransferases > Pentosyltransferases
Systematic name: NAD+:poly(ADP-D-ribosyl)-acceptor ADP-D-ribosyl-transferase
Also called: poly(ADP-ribose) synthase; ADP-ribosyltransferase (polymerizing); NAD ADP-ribosyltransferase; PARP; PARP-1; NAD+:poly(adenine-diphosphate-D-ribosyl)-acceptor ADP-D-ribosyl-transferase (incorrect); NAD+:poly(adenosine-diphosphate-D-ribosyl)-acceptor ADP-D-ribosyl-transferase

Comment:
The ADP-D-ribosyl group of NAD+ is transferred to an acceptor carboxy group on a histone or the enzyme itself, and further ADP-ribosyl groups are transferred to the 2'-position of the terminal adenosine moiety, building up a polymer with an average chain length of 20--30 units.

Orthologs:
poly [ADP-ribose] polymerase 2 (PARP2, K28005): human PARP2; Arabidopsis PARP2
poly [ADP-ribose] polymerase 1 (PARP1, K24070): human PARP1; Arabidopsis PARP1
tankyrase (TNKS, K10799): human TNKS2, TNKS

History:
EC 2.4.2.30 created 1984, modified 1990

References:
Ueda K and Hayaishi O. ADP-ribosylation. Annu Rev Biochem 54:73-100 (1985) PMID:3927821
Ueda K et al. Poly(ADP-ribose) synthetase. In: Hayaishi O, Ueda K (eds). ADP-Ribosylation Reactions: Biology and Medicine. London: Academic Press; 1982. p. 117-155.
Ushiro H et al. Purification and characterization of poly (ADP-ribose) synthetase from human placenta. J Biol Chem 262:2352-7 (1987) PMID:2434482
